PARylation-centered PTM regulatory network orchestrates therapeutic resistance in ovarian cancer, which is divided into three pivotal mechanistic modules
PARylation-centric crosstalk: orchestrating immune evasion and multidrug resistance in ovarian cancer. Lin Hou, et al. Front Immunol. 2026 May 01;17(NA). PMC13176232, F1

PARylation-centered PTM regulatory network orchestrates therapeutic resistance in ovarian cancer, which is divided into three pivotal mechanistic modules. (1) PARylation-associated epigenetic alterations: including histone methylation and DNA methylation that silence tumor suppressor genes to inhibit cancer cell apoptosis, m6A RNA methylation modification, alongside other key PTMs (ubiquitination, acetylation, phosphorylation) that drive resistance via regulating protein stability, chromatin state, and oncogenic signaling cascades (e.g., PI3K/Akt/mTOR pathway). (2) DNA repair pathways: PARylation-mediated DNA damage repair is the core target of PARP inhibitors (PARPI), while PARPI combined with CHK1 inhibition disrupts DNA repair capacity by depleting NAD+ pools, ultimately leading to cell division failure and therapeutic resistance. (3) Oxidative stress modulation: ADP-ribosylation regulates PARylation signaling via reactive oxygen species (ROS), which further modulates the oxidative stress response of ovarian cancer cells and contributes to acquired resistance. The central schematic highlights PARylation as the core hub integrating upstream tumor microenvironmental stimuli and PTM network rewiring to drive ovarian cancer therapeutic resistance
